Pancreatic cancer pathway diagram
The pathway ontology – updates and applications. Victoria Petri, et al. J Biomed Semantics. 2014;5:7-7. PMC3922094, F2

Pancreatic cancer pathway diagram. The interactive pathway diagram page for the ‘pancreatic cancer pathway’. The altered pathways associated with the condition are shown as gray rectangles that link to the ontology report(s) for the those terms. Culprit genes within the pathways are shown color-coded (default is red). The icon for the microRNAs (miRNA) with potential roles in pancreatic cancer links to a page where several down- and up-regulated miRNAs are shown with some targets listed and with links to their report pages in RGD and the microRNA database (MiRBase). The icon for the condition links to the Cancer Disease Portal in RGD.

Automatic matches of the figure's words to Homo sapiens gene names (unchecked): EGF, TGFA, GLI1, PTEN, AKT2, KRAS, TP53
Automatic matches of the figure's words to Mus musculus gene names (unchecked): It, 106821731, Egf, Tgfa, Gli1, cla, Pten, Akt2, Kras
